Organism: Brucella melitensis 16M
Source: RegPrecise 3
Regulator type: Transcription factor
Size: 1 genes in 1 operons
Method: comparative genomics reconstruction; positions are relative to the first gene's start codon

Regulated operons:
- COG697. Site: ATCTGTACCAC-(8)-CCAGTACAGTT-(6)-AATTGTCTGGA at -81 (score 12.2). Genes: COG697 (BMEI0170): Permease of the drug/metabolite transporter (DMT) superfamily, COG697(RhaT).

Regulon: SMb20039 regulon
Regulator family: GntR/MocR
Regulator locus tag: BMEI0169
Regulog: SMb20039 - Rhizobiales
